# CFAP54
Organism: Homo sapiens
Identifier: Q96N23
Protein name: Cilia- and flagella-associated protein 54

Regulation collected from pathway and interaction resources:
- FOXP3 (Forkhead box protein P3) regulates transcription of CFAP54 [HTRIdb; PMID 20554955]

Intercellular roles and location: ecm, intracellular, transmembrane